Reaction: hexadecanoate + 2-hexadecanoyl-sn-glycero-3-phosphoethanolamine + ATP = diphosphate + 1,2-dihexadecanoyl-sn-glycero-3-phosphoethanolamine + AMP
Mass and charge balanced.

The same reaction in each source database:
- BiGG: AMP C10H12N5O7P + Phosphatidylethanolamine (dihexadecanoyl, n-C16:0) + Diphosphate = 2-Acyl-sn-glycero-3-phosphoethanolamine (n-C16:0) + ATP C10H12N5O13P3 + Hexadecanoate (n-C16:0)
- ModelSEED: ATP + Palmitate + 2-Acyl-sn-glycero-3-phosphoethanolamine (n-C16:0) = PPi + AMP + H+ + phosphatidylethanolamine dihexadecanoyl

Names: 2-acyl-glycerophospho-ethanolamine acyltransferase (n-C16:0); 2AGPEAT160; acyl-[acyl-carrier-protein]--phospholipid O-acyltransferase
EC numbers: 2.3.1.40 (acyl-[acyl-carrier-protein]--phospholipid O-acyltransferase)
Source identifiers: BiGG 2AGPEAT160, ModelSEED rxn07949
MetaNetX MNXR94760
